A KEGG ortholog group

## Pathways
- ABC transporters (map02010)

## Functional classification
- KEGG Orthology (KO) > Brite Hierarchies > Protein families: signaling and cellular processes > Transporters
- Transporters > ABC transporters, prokaryotic type > Phosphate and amino acid transporters > D-Methionine transporter

This ortholog is D-methionine transport system ATP-binding protein.
KEGG ortholog K02071
Symbol: metN

## Genes in model organisms
- Escherichia coli K-12 MG1655: metN
- Bacillus subtilis subsp. subtilis 168: metQ
- Pseudomonas aeruginosa PAO1: PA2350, PA5503

## Cross-references
- COG: COG1135
- TC: 3.A.1.24

## References
- Merlin C et al. The Escherichia coli metD locus encodes an ABC transporter which includes Abc (MetN), YaeE (MetI), and YaeC (MetQ). J Bacteriol 184:5513-7 (2002) doi:10.1128/JB.184.19.5513-5517.2002
